MNXR131130: unspecific peroxygenase

Reaction: naphthalene (MNXM1363334) + H2O2 (MNXM732620) = 1-naphthol (MNXM4238) + H2O (WATER)
Mass and charge balanced.
EC numbers: 1.11; 1.11.2.1 (unspecific peroxygenase)

The same reaction in each source database:
- SABIO-RK 12171: H2O2 + Naphthalene = H2O + alpha-Naphthol
